TRIM44 (Homo sapiens): relations recorded in Comparative Toxicogenomics Database

TRIM44 is affected by (-)-epigallocatechin 3-gallate [PMID 22079256]; Arsenic [PMID 25304211]; Vitamin E [PMID 19244175]; aflatoxin B1 [PMID 30157460]; benzo[a]pyrene [PMID 19770486, 20064835, 21715664, 27901495, 30157460]; benzo[a]pyrene diol epoxide I [PMID 19150397]; benzo[e]pyrene [PMID 30157460]; bisphenol A [PMID 25181051, 30903817]; butanal [PMID 26079696]; cisplatin [PMID 27594783]; doxorubicin [PMID 29803840]; methapyrilene [PMID 30157460]; paracetamol [PMID 21420995, 33387578]; potassium chromate [PMID 22079256]; trichostatin A [PMID 28542535]; valproic acid [PMID 29154799].